Organism: Homo sapiens
Category: Metabolic

Summary
Metabolites of Dihydroergocristine are predicted with biotransformer.

Proteins
Cytochrome P450 3A4 (CYP3A4, P08684)

Compounds and other labels in the diagram
Liver

References
PMID 35536252

Pathway: Dihydroergocristine Predicted Metabolism Pathway new (PW176024)